Relations of Homo sapiens CYP2U1 in HumanCyc, through Pathway Commons
Pathway Commons derived these pairs by rule from the database's reactions. Any PMIDs belong to those reactions, and may not test the pair.

CYP2U1 catalyses a step that follows the step catalysed by ADH1B [PMID 12726989].
CYP2U1 catalyses a step that precedes the step catalysed by AKR1B1 [PMID 1537826].
CYP2U1 controls consumption of (-)-cotinine [PMID 2362266, 3557628, 8079500, 10409404, 13872096].
CYP2U1 controls production of 5'-Hydroxycotinine [PMID 10409404]; N'-Hydroxymethylnorcotinine [PMID 8079500, 10409404]; trans-3-hydroxycotinine [PMID 2362266, 3557628, 13872096].